Kinetic measurements of one enzymatic reaction
Homo sapiens: 1-acylglycerol-3-phosphate O-acyltransferase (EC 2.3.1.51), LCLAT1 (Q6UWP7). Source: The microsomal cardiolipin remodeling enzyme acyl-CoA lysocardiolipin acyltransferase is an acyltransferase of multiple anionic lysophospholipids (PMID 19075029).
  - forward direction; recombinant; pH 7.5, 22 °C; Vmax/Km(Linoleoyl-CoA) 0.584 l g^-1 s^-1, Vmax 7.827e-05 mol s^-1 g^-1, concentration(unknown compound) 0.05 mg/ml, concentration(1-Palmitoyl-2-lysophosphatidylinositol) 0.0002 M, Km(Linoleoyl-CoA) 0.000134 M

Reaction: Linoleoyl-CoA + 1-Palmitoyl-2-lysophosphatidylinositol <-> Coenzyme A + 1-Palmitoyl-2-linoleoyl phosphatidylinositol (SABIO-RK)